Diazoxide
Mesocricetus auratus, Comparative Toxicogenomics Database, MeSH D003981

Diazoxide results in increased activity of protein:
- ABCC8 (PMID 28842488)

Effects on cell and tissue processes:
- Diazoxide results in increased positive regulation of inward rectifier potassium channel activity, in COS Cells (PMID 28842488)
- [Diazoxide results in increased positive regulation of inward rectifier potassium channel activity] which results in increased export of Rubidium, in COS Cells (PMID 28842488)
